Curated chemical-gene interactions, Comparative Toxicogenomics Database
Organism: Caenorhabditis elegans

Effects on cell and tissue processes:
- [graphene oxide results in decreased fatty acid metabolic process] which results in decreased abundance of the compound (PMID 30218681)

Compound: Palmitic Acid (MeSH D019308)
